Automatic matches of the figure's words to Homo sapiens gene names (unchecked): RIEG2, DCPS, SLURP1, CYCSP39, POLL, KRT31, ARHGAP45, ABCB6, BRSK2, BRSK1

Caption: Schematic representation of the interaction between HA-1, HC-1, and HAEJ-1 during degradation of SQX and co-culture. SQX can be degraded synergically among the members of the consortium ACJ. SadABC in HA-1 degrades SQX to HHQ and 2-AQ, which may be further degraded by the oxygenase in HAEJ, but not HC-1, but there are some of the acetylase NATs in HC-1 that transform SQX to N4-acetyl SQX. In ACJ co-culture, each strain not only has the response of many important metabolic pathways related genes but also the mutual transfer and cross-feeding of key ARs. HHQ represents trihydroxybenzene. 2-AQ represents 2-aminoquinoxaline. ARs represent the auxotrophic requirements. The green circle means degradable, and the red circle means non-degradable. The colored pellets represent the essential ARs provided by strains HC-1 or HAEJ-1 to strain HA-1
Paper: Cross-feeding and co-degradation within a bacterial consortium dominated by challenging-to-culture Leucobacter sp. HA-1 enhances sulfonamide degradation. Guoqiang Zhao, et al. Appl Environ Microbiol. 2025 Jul;91(7). PMC12285269, F5
Pathway figure: Interaction between HA-1, HC-1, and HAEJ-1 during degradation of SQX and co-culture
